thiamine triphosphate metabolism (MetaCyc pathway; reactions matched in BKMS-react)

1. thiamine triphosphate + H2O = thiamine diphosphate + phosphate
   enzyme: thiamine-triphosphatase (EC 3.6.1.28) [Homo sapiens THTPA; Mus musculus Thtpa]; no enzyme assigned
   note: natural substrates
   ids: KEGG R00618; MetaCyc RXN0-7041,THIAMIN-TRIPHOSPHATASE-RXN; SABIO-RK 1008; BRENDA BR22768
2. ATP + thiamine diphosphate = ADP + thiamine triphosphate
   enzyme: thiamine-diphosphate kinase (EC 2.7.4.15)
   note: natural substrates
   ids: KEGG R00616; MetaCyc THIAMIN-DIPHOSPHATE-KINASE-RXN; BRENDA BR48072
Gene names in square brackets are Swiss-Prot proteins with that EC number.